EC 3.1.26.4: ribonuclease H (part 1 of 3)

Reaction catalysed:
- Endonucleolytic cleavage to 5'-phosphomonoester
Other names: endoribonuclease H; RNase H
Comments:
- Acts on RNA-DNA hybrids.
Class: Hydrolases (EC 3.-.-.-) > Acting on ester bonds (EC 3.1.-.-) > Endoribonucleases producing 5'-phosphomonoesters (EC 3.1.26.-)
Cofactors recorded on its proteins: Mg(2+) (1188), Mn(2+) (807), a divalent metal cation (3), Co(2+) (2), Ni(2+) (2)
Pathways recorded on its proteins:
- Nucleoside biosynthesis; alpha-ribazole biosynthesis; alpha-ribazole from 5,6-dimethylbenzimidazole (1)

Swiss-Prot proteins (1339 in 877 organisms):
- AKV murine leukemia virus (AKR (endogenous) murine leukemia virus): pol (P03356)
- Acanthamoeba polyphaga mimivirus (APMV): RNH1 (Q5UPY1)
- Acaryochloris marina (strain MBIC 11017): rnhB (B0CAM1)
- Acetivibrio thermocellus (strain ATCC 27405 / DSM 1237 / JCM 9322 / NBRC 103400 / NCIMB 10682 / NRRL B-4536 / VPI 7372) (Clostridium thermocellum): rnhB (A3DDG7), rnhA (A3DD79)
- Acholeplasma laidlawii (strain PG-8A): rnhB (A9NF30)
- Acidiphilium cryptum (strain JF-5): rnhB (A5FW78), rnhA (A5FZ26)
- Acidithiobacillus ferrooxidans (strain ATCC 23270 / DSM 14882 / CIP 104768 / NCIMB 8455) (Ferrobacillus ferrooxidans (strain ATCC 23270)): rnhA (B7J4E2)
- Acidithiobacillus ferrooxidans (strain ATCC 53993 / BNL-5-31) (Leptospirillum ferrooxidans (ATCC 53993)): rnhA (B5EMD8)
- Acidothermus cellulolyticus (strain ATCC 43068 / DSM 8971 / 11B): rnhB (A0LV66)
- Acidovorax ebreus (strain TPSY) (Diaphorobacter sp. (strain TPSY)): rnhB (B9MGN1)
- Acidovorax sp. (strain JS42): rnhB (A1W904), rnhA (A1W6Q8)
- Acinetobacter baylyi (strain ATCC 33305 / BD413 / ADP1): rnhB (Q6FCT7)
- Actinobacillus pleuropneumoniae serotype 3 (strain JL03): rnhB (B0BS34)
- Actinobacillus pleuropneumoniae serotype 5b (strain L20): rnhB (A3MYK1), rnhA (A3MZE1)
- Actinobacillus pleuropneumoniae serotype 7 (strain AP76): rnhB (B3GZX1)
- Actinobacillus succinogenes (strain ATCC 55618 / DSM 22257 / CCUG 43843 / 130Z): rnhB (A6VQJ4), rnhA (A6VMP9)
- Aeromonas hydrophila subsp. hydrophila (strain ATCC 7966 / DSM 30187 / BCRC 13018 / CCUG 14551 / JCM 1027 / KCTC 2358 / NCIMB 9240 / NCTC 8049): rnhB (A0KHH7), rnhA (A0KIK4)
- Aeromonas salmonicida (strain A449): rnhB (A4SQG8), rnhA (A4SPI4)
- Aeropyrum pernix (strain ATCC 700893 / DSM 11879 / JCM 9820 / NBRC 100138 / K1): rnhB (Q9YET5)
- Afipia carboxidovorans (strain ATCC 49405 / DSM 1227 / KCTC 32145 / OM5) (Oligotropha carboxidovorans): rnhA (B6JJ39)
- Agrobacterium fabrum (strain C58 / ATCC 33970) (Agrobacterium tumefaciens (strain C58)): rnhB (Q8UHG2), rnhA (Q8UHA7)
- Albidiferax ferrireducens (strain ATCC BAA-621 / DSM 15236 / T118) (Rhodoferax ferrireducens): rnhB (Q21WX6), rnhA (Q21YF6)
- Alcanivorax borkumensis (strain ATCC 700651 / DSM 11573 / NCIMB 13689 / SK2): rnhB (Q0VQE3), rnhA (Q0VQ76)
- Aliarcobacter butzleri (strain RM4018) (Arcobacter butzleri): rnhB (A8EVA1)
- Aliivibrio fischeri (strain ATCC 700601 / ES114) (Vibrio fischeri): rnhB (Q5E3F3), rnhA (Q5E3G5)
- Aliivibrio fischeri (strain MJ11) (Vibrio fischeri): rnhB (B5F9W2)
- Aliivibrio salmonicida (strain LFI1238) (Vibrio salmonicida (strain LFI1238)): rnhB (B6EJW6), rnhA (B6EJV2)
- Alkalilimnicola ehrlichii (strain ATCC BAA-1101 / DSM 17681 / MLHE-1): rnhB (Q0A7J3), rnhA (Q0A753)
- Alkaliphilus metalliredigens (strain QYMF): rnhB (A6TRS3)
- Alkaliphilus oremlandii (strain OhILAs) (Clostridium oremlandii (strain OhILAs)): rnhB (A8MHC7)
- Alteromonas mediterranea (strain DSM 17117 / CIP 110805 / LMG 28347 / Deep ecotype): rnhB (B4RVJ6)
- Anaeromyxobacter dehalogenans (strain 2CP-C): rnhB (Q2IMM4), rnhA (Q2IJL8)
- Anaeromyxobacter dehalogenans (strain ATCC BAA-258 / DSM 21875 / 2CP-1): rnhA (B8J731)
- Anaeromyxobacter sp. (strain Fw109-5): rnhB (A7H722), rnhA (A7HB50)
- Anaeromyxobacter sp. (strain K): rnhA (B4UMK8)
- Anaplasma marginale (strain St. Maries): rnhB (Q5PBG2), rnhA (Q5PBQ8)
- Anaplasma phagocytophilum (strain HZ): rnhB (Q2GJ70)
- Anoxybacillus flavithermus (strain DSM 21510 / WK1): rnhB (B7GGD5)
- Aquifex aeolicus (strain VF5): rnhB (O67768), rnhC (O67644)
- Arabidopsis thaliana (Mouse-ear cress): At2g25100 (Q9SEZ6), At1g65750 (P0C2F6)
- Archaeoglobus fulgidus (strain ATCC 49558 / DSM 4304 / JCM 9628 / NBRC 100126 / VC-16): rnhB (O29634)
- Arctic squirrel hepatitis virus (ASHV): P (Q64898)
- Aromatoleum aromaticum (strain DSM 19018 / LMG 30748 / EbN1) (Azoarcus sp. (strain EbN1)): rnhB (Q5NZG1), rnhA (Q5NYP6)
- Arthrobacter sp. (strain FB24): rnhB (A0JXT5)
- Avian leukosis virus (ALV): pol (Q7SQ98)
- Avian leukosis virus subgroup A (isolate RSA) (ALV-A RSA): gag-pol (Q04095)
- Avian reticuloendotheliosis virus: pol (P03360)
- Azoarcus olearius: rnhB (A1K6Q7)
- Azorhizobium caulinodans (strain ATCC 43989 / DSM 5975 / JCM 20966 / LMG 6465 / NBRC 14845 / NCIMB 13405 / ORS 571): rnhB (A8I6E6)
- Azotobacter vinelandii (strain DJ / ATCC BAA-1303): rnhB (C1DST2)
- Baboon endogenous virus (strain M7): pol (P10272)
- Bacillus anthracis: rnhB (Q81WJ9), rnhC (Q81L36)
- Bacillus anthracis (strain A0248): rnhB (C3P5N8), rnhC (C3PAE4)
- Bacillus anthracis (strain CDC 684 / NRRL 3495): rnhB (C3L790), rnhC (C3L8T2)
- Bacillus cereus (strain 03BB102): rnhB (C1EP61), rnhC (C1ETZ4)
- Bacillus cereus (strain AH187): rnhB (B7HLH0), rnhC (B7HRJ7)
- Bacillus cereus (strain AH820): rnhB (B7JJB6)
- Bacillus cereus (strain ATCC 10987 / NRS 248): rnhB (Q732N3), rnhC (Q72ZI6)
- Bacillus cereus (strain ATCC 14579 / DSM 31 / CCUG 7414 / JCM 2152 / NBRC 15305 / NCIMB 9373 / NCTC 2599 / NRRL B-3711): rnhB (Q819W9), rnhC (Q817J0)
- Bacillus cereus (strain B4264): rnhB (B7HDW0)
- Bacillus cereus (strain G9842): rnhB (B7IUJ6)
- Bacillus cereus (strain Q1): rnhB (B9IVC6)
- Bacillus cereus (strain ZK / E33L): rnhB (Q636I9), rnhC (Q633N8)
- Bacillus cytotoxicus (strain DSM 22905 / CIP 110041 / 391-98 / NVH 391-98): rnhB (A7GRG7)
- Bacillus licheniformis (strain ATCC 14580 / DSM 13 / JCM 2505 / CCUG 7422 / NBRC 12200 / NCIMB 9375 / NCTC 10341 / NRRL NRS-1264 / Gibson 46): rnhB (Q65JP3), rnhC (Q65GD8)
- Bacillus mycoides (strain KBAB4) (Bacillus weihenstephanensis): rnhB (A9VT75), rnhC (A9VJL6)
- Bacillus pumilus (strain SAFR-032): rnhB (A8FD70), rnhC (A8FG15)
- Bacillus subtilis (strain 168): rnhB (O31744), rnhC (P94541)
- Bacillus thuringiensis (strain Al Hakam): rnhB (A0RHL0)
- Bacillus thuringiensis subsp. konkukian (strain 97-27): rnhB (Q6HEX8), rnhC (Q6HCX2)
- Bacillus velezensis (strain DSM 23117 / BGSC 10A6 / LMG 26770 / FZB42) (Bacillus amyloliquefaciens subsp. plantarum): rnhB (A7Z4M6), rnhC (A7Z7F1)
- Bacteroides fragilis (strain ATCC 25285 / DSM 2151 / CCUG 4856 / JCM 11019 / LMG 10263 / NCTC 9343 / Onslow / VPI 2553 / EN-2): rnhB (Q5LIL2)
- Bacteroides fragilis (strain YCH46): rnhB (Q64ZN7)
- Bacteroides thetaiotaomicron (strain ATCC 29148 / DSM 2079 / JCM 5827 / CCUG 10774 / NCTC 10582 / VPI-5482 / E50): rnhB (Q8A293)
- Bartonella bacilliformis (strain ATCC 35685 / KC583 / Herrer 020/F12,63): rnhB (A1URV4), rnhA (A1URX4)
- Bartonella henselae (strain ATCC 49882 / DSM 28221 / CCUG 30454 / Houston 1) (Rochalimaea henselae): rnhB (Q6G4E3), rnhA (Q6G4C3)
- Bartonella quintana (strain Toulouse) (Rochalimaea quintana): rnhB (Q6G0E6), rnhA (Q6G0C8)
- Bartonella tribocorum (strain DSM 28219 / CCUG 45778 / CIP 105476 / IBS 506): rnhB (A9IQL1), rnhA (A9IQR5)
- Baumannia cicadellinicola subsp. Homalodisca coagulata: rnhA (Q1LT02)
- Bdellovibrio bacteriovorus (strain ATCC 15356 / DSM 50701 / NCIMB 9529 / HD100): rnhB (Q6MLA0)
- Blochmanniella floridana: rnhB (Q7VRD2), rnhA (Q7VQB6)
- Blochmanniella pennsylvanica (strain BPEN): rnhB (Q493B8), rnhA (Q493H7)
- Bordetella avium (strain 197N): rnhB (Q2L146), rnhA (Q2KV56)
- Bordetella bronchiseptica (strain ATCC BAA-588 / NCTC 13252 / RB50) (Alcaligenes bronchisepticus): rnhB (Q7WJ80), rnhA (Q7WCJ8)
- Bordetella parapertussis (strain 12822 / ATCC BAA-587 / NCTC 13253): rnhB (Q7WA46)
- Bordetella pertussis (strain Tohama I / ATCC BAA-589 / NCTC 13251): rnhB (Q7VYB6), rnhA (Q7VRX8)
- Borrelia duttonii (strain Ly): rnhB (B5RKU7)
- Borrelia garinii subsp. bavariensis (strain ATCC BAA-2496 / DSM 23469 / PBi) (Borreliella bavariensis): rnhB (Q662W7)
- Borrelia hermsii (strain HS1 / DAH): rnhB (B2S1N3)
- Borrelia recurrentis (strain A1): rnhB (B5RQM7)
- Borreliella afzelii (strain PKo) (Borrelia afzelii): rnhB (Q0SPB8)
- Borreliella burgdorferi (strain ATCC 35210 / DSM 4680 / CIP 102532 / B31) (Borrelia burgdorferi): rnhB (O51075)
- Borreliella burgdorferi (strain ZS7) (Borrelia burgdorferi): rnhB (B7J0Y4)
- Bos taurus (Bovine): RNASEH2A (Q2TBT5)
- Bovine leukemia virus (isolate Australian) (BLV): pol (P25059)
- Bovine leukemia virus (isolate Japanese BLV-1) (BLV): pol (P03361)
- Bradyrhizobium diazoefficiens (strain JCM 10833 / BCRC 13528 / IAM 13628 / NBRC 14792 / USDA 110): rnhB (Q89S84), rnhA (Q89UU3)
- Bradyrhizobium sp. (strain BTAi1 / ATCC BAA-1182): rnhB (A5EEC1), rnhA (A5EAL2)
- Bradyrhizobium sp. (strain ORS 278): rnhB (A4YPP8), rnhA (A4Z216)
- Brucella abortus (strain 2308): rnhB (Q2YMC3), rnhA (Q2YMI3)
- Brucella abortus biovar 1 (strain 9-941): rnhB (Q57EX6), rnhA (Q57EP4)
- Brucella anthropi (strain ATCC 49188 / DSM 6882 / CCUG 24695 / JCM 21032 / LMG 3331 / NBRC 15819 / NCTC 12168 / Alc 37) (Ochrobactrum anthropi): rnhB (A6WW84), rnhA (A6WWG8)
- Brucella canis (strain ATCC 23365 / NCTC 10854 / RM-666): rnhB (A9M8G2)
- Brucella melitensis biotype 1 (strain ATCC 23456 / CCUG 17765 / NCTC 10094 / 16M): rnhB (P0A4D9), rnhA (P66673)
- Brucella melitensis biotype 2 (strain ATCC 23457): rnhB (C0RH97)
- Brucella ovis (strain ATCC 25840 / 63/290 / NCTC 10512): rnhB (A5VNW6), rnhA (A5VP47)
- Brucella suis (strain ATCC 23445 / NCTC 10510): rnhB (B0CK74), rnhA (B0CKG2)
- Brucella suis biovar 1 (strain 1330): rnhB (P0A4E0), rnhA (P66674)
- Buchnera aphidicola subsp. Baizongia pistaciae (strain Bp): rnhA (P59434)
- Buchnera aphidicola subsp. Schizaphis graminum (strain Sg): rnhA (Q08885)
- Burkholderia ambifaria (strain ATCC BAA-244 / DSM 16087 / CCUG 44356 / LMG 19182 / AMMD) (Burkholderia cepacia (strain AMMD)): rnhB (Q0BE29)
- Burkholderia ambifaria (strain MC40-6): rnhB (B1YS60)
- Burkholderia cenocepacia (strain ATCC BAA-245 / DSM 16553 / LMG 16656 / NCTC 13227 / J2315 / CF5610) (Burkholderia cepacia (strain J2315)): rnhB (B4ECL7)
- Burkholderia cenocepacia (strain HI2424): rnhB (A0K8C9)
- Burkholderia lata (strain ATCC 17760 / DSM 23089 / LMG 22485 / NCIMB 9086 / R18194 / 383): rnhB (Q39F57)
- Burkholderia mallei (strain ATCC 23344): rnhB (Q62JD8)
- Burkholderia mallei (strain NCTC 10229): rnhB (A2SB87)
- Burkholderia mallei (strain NCTC 10247): rnhB (A3MKS8)
- Burkholderia mallei (strain SAVP1): rnhB (A1V554)
- Burkholderia orbicola (strain AU 1054): rnhB (Q1BHG8)
- Burkholderia orbicola (strain MC0-3): rnhB (B1JUD6)
- Burkholderia pseudomallei (strain 1106a): rnhB (A3NWL6)
- Burkholderia pseudomallei (strain 1710b): rnhB (Q3JR43)
- Burkholderia pseudomallei (strain 668): rnhB (A3NAT3)
- Burkholderia pseudomallei (strain K96243): rnhB (Q63T26)
- Burkholderia thailandensis (strain ATCC 700388 / DSM 13276 / CCUG 48851 / CIP 106301 / E264): rnhB (Q2SWY4)
- Burkholderia vietnamiensis (strain G4 / LMG 22486) (Burkholderia cepacia (strain R1808)): rnhB (A4JF61)
- Caenorhabditis elegans: rnh-2 (Q9U6P6)
- Caldanaerobacter subterraneus subsp. tengcongensis (strain DSM 15242 / JCM 11007 / NBRC 100824 / MB4) (Thermoanaerobacter tengcongensis): rnhB (Q8R9X9), rnhA (Q8RA67)
- Caldicellulosiruptor bescii (strain ATCC BAA-1888 / DSM 6725 / KCTC 15123 / Z-1320) (Anaerocellum thermophilum): rnhB (B9MQX2)
- Caldicellulosiruptor saccharolyticus (strain ATCC 43494 / DSM 8903 / Tp8T 6331): rnhB (A4XLE8), rnhA (A4XKQ3)
- Caldivirga maquilingensis (strain ATCC 700844 / DSM 13496 / JCM 10307 / IC-167): rnhB (A8MAH5)
- Campylobacter concisus (strain 13826): rnhB (A7ZG16), rnhA (A8Z6F7)
- Campylobacter curvus (strain 525.92): rnhB (A7H121), rnhA (A7H185)
- Campylobacter hominis (strain ATCC BAA-381 / DSM 21671 / CCUG 45161 / LMG 19568 / NCTC 13146 / CH001A): rnhB (A7I0I5)
- Campylobacter jejuni (strain RM1221): rnhB (Q5HXE7), rnhA (Q5HSF7)
- Campylobacter jejuni subsp. doylei (strain ATCC BAA-1458 / RM4099 / 269.97): rnhB (A7H1A3)
- Campylobacter jejuni subsp. jejuni serotype O:2 (strain ATCC 700819 / NCTC 11168): rnhB (Q9PJA1), rnhA (Q9PM39)
- Campylobacter jejuni subsp. jejuni serotype O:23/36 (strain 81-176): rnhB (A1VX88), rnhA (A1W1N8)
- Campylobacter jejuni subsp. jejuni serotype O:6 (strain 81116 / NCTC 11828): rnhB (A8FJH3), rnhA (A8FNU8)
- Carboxydothermus hydrogenoformans (strain ATCC BAA-161 / DSM 6008 / Z-2901): rnhB (Q3AC76)
- Cas-Br-E murine leukemia virus: gag-pol (P08361)
- Cassava vein mosaic virus (CsVMV): ORF 3 (Q89703)
- Caulobacter sp. (strain K31): rnhB (B0SZF7), rnhA (B0T025)
- Caulobacter vibrioides (strain ATCC 19089 / CIP 103742 / CB 15) (Caulobacter crescentus): rnhB (P0CAW4), rnhA (Q9A341)
- Caulobacter vibrioides (strain NA1000 / CB15N) (Caulobacter crescentus): rnhB (B8GZ34), rnhA (B8H4W7)
- Cenarchaeum symbiosum (strain A): rnhB (A0RV25)
- Cereibacter sphaeroides (strain ATCC 17023 / DSM 158 / JCM 6121 / CCUG 31486 / LMG 2827 / NBRC 12203 / NCIMB 8253 / ATH 2.4.1.) (Rhodobacter sphaeroides): rnhB (Q3J6H3)
- Cereibacter sphaeroides (strain ATCC 17025 / ATH 2.4.3) (Rhodobacter sphaeroides): rnhB (A4WNL5), rnhA (A4WNV1)
- Cereibacter sphaeroides (strain ATCC 17029 / ATH 2.4.9) (Rhodobacter sphaeroides): rnhB (A3PFX4), rnhA (A3PMR3)
- Cereibacter sphaeroides (strain KD131 / KCTC 12085) (Rhodobacter sphaeroides): rnhB (B9KRA6)
- Chelativorans sp. (strain BNC1): rnhB (Q11KH2), rnhA (Q11KC5)
- Chimpanzee hepatitis B virus (isolate United Kingdom/LSH/1988) (HBVcpz): P (P12900)
- Chlamydia abortus (strain DSM 27085 / S26/3) (Chlamydophila abortus): rnhB (Q5L5M0), rnhC (Q5L6I4)
- Chlamydia caviae (strain ATCC VR-813 / DSM 19441 / 03DC25 / GPIC) (Chlamydophila caviae): rnhB (Q822M7), rnhC (Q823W2)
- Chlamydia felis (strain Fe/C-56) (Chlamydophila felis): rnhB (Q255A9), rnhC (Q253Q7)
- Chlamydia muridarum (strain MoPn / Nigg): rnhB (Q9PL10), rnhC (Q9PL32)
- Chlamydia pneumoniae (Chlamydophila pneumoniae): rnhB (Q9Z962), rnhC (Q9Z6J1)
- Chlamydia trachomatis serovar A (strain ATCC VR-571B / DSM 19440 / HAR-13): rnhB (Q3KMZ3), rnhC (Q3KN14)
- Chlamydia trachomatis serovar D (strain ATCC VR-885 / DSM 19411 / UW-3/Cx): rnhB (O84032), rnhC (O84011)
- Chlamydia trachomatis serovar L2 (strain ATCC VR-902B / DSM 19102 / 434/Bu): rnhB (B0B9D6), rnhC (B0B9B5)
- Chlamydia trachomatis serovar L2b (strain UCH-1/proctitis): rnhB (B0BB15), rnhC (B0BAZ4)
- Chlorobaculum parvum (strain DSM 263 / NCIMB 8327) (Chlorobium vibrioforme subsp. thiosulfatophilum): rnhB (B3QQY0), rnhA (B3QM41)
- Chlorobaculum tepidum (strain ATCC 49652 / DSM 12025 / NBRC 103806 / TLS) (Chlorobium tepidum): rnhB (Q8KAA5)
- Chlorobium chlorochromatii (strain CaD3): rnhB (Q3AP34), rnhA (Q3APT0)
- Chlorobium limicola (strain DSM 245 / NBRC 103803 / 6330): rnhA (B3EH35)
- Chlorobium luteolum (strain DSM 273 / BCRC 81028 / 2530) (Pelodictyon luteolum): rnhB (Q3B6X8), rnhA (Q3B2H0)
- Chlorobium phaeobacteroides (strain BS1): rnhA (B3EMT1)
- Chlorobium phaeobacteroides (strain DSM 266 / SMG 266 / 2430): rnhB (A1BCI1), rnhA (A1BE10)
- Chlorobium phaeovibrioides (strain DSM 265 / 1930) (Prosthecochloris vibrioformis (strain DSM 265)): rnhB (A4SC35), rnhA (A4SFZ9)
- Chloroflexus aggregans (strain MD-66 / DSM 9485): rnhB (B8GBB1)
- Chloroflexus aurantiacus (strain ATCC 29364 / DSM 637 / Y-400-fl): rnhB (B9LAL2)
- Chloroflexus aurantiacus (strain ATCC 29366 / DSM 635 / J-10-fl): rnhB (A9WIH1)
- Chloroherpeton thalassium (strain ATCC 35110 / GB-78): rnhB (B3QRP3)
- Christiangramia forsetii (strain DSM 17595 / CGMCC 1.15422 / KT0803) (Gramella forsetii): rnhB (A0M5H5)
- Chromobacterium violaceum (strain ATCC 12472 / DSM 30191 / JCM 1249 / CCUG 213 / NBRC 12614 / NCIMB 9131 / NCTC 9757 / MK): rnhB (Q7NPS3), rnhA (Q7NYL8)
- Chromohalobacter israelensis (strain ATCC BAA-138 / DSM 3043 / CIP 106854 / NCIMB 13768 / 1H11) (Chromohalobacter salexigens): rnhB (Q1R019), rnhA (Q1QW64)
- Citrifermentans bemidjiense (strain ATCC BAA-1014 / DSM 16622 / JCM 12645 / Bem) (Geobacter bemidjiensis): rnhB (B5EBC6)
- Citrobacter koseri (strain ATCC BAA-895 / CDC 4225-83 / SGSC4696): rnhB (A8ALA5), rnhA (A8AKR0)
- Clostridioides difficile (strain 630) (Peptoclostridium difficile): rnhB (Q18BC9)
- Clostridium acetobutylicum (strain ATCC 824 / DSM 792 / JCM 1419 / IAM 19013 / LMG 5710 / NBRC 13948 / NRRL B-527 / VKM B-1787 / 2291 / W): rnhB (Q97I90)
- Clostridium beijerinckii (strain ATCC 51743 / NCIMB 8052) (Clostridium acetobutylicum): rnhB (A6LSN4)
- Clostridium botulinum (strain ATCC 19397 / Type A): rnhB (A7FW05), rnhA (A7FR34)
- Clostridium botulinum (strain Hall / ATCC 3502 / NCTC 13319 / Type A): rnhB (A5I4L9), rnhA (A5HYU6)
- Clostridium botulinum (strain Langeland / NCTC 10281 / Type F): rnhB (A7GG29), rnhA (A7GAG3)
- Clostridium botulinum (strain Loch Maree / Type A3): rnhB (B1KWN1)
- Clostridium botulinum (strain Okra / Type B1): rnhB (B1II72)
- Clostridium kluyveri (strain ATCC 8527 / DSM 555 / NBRC 12016 / NCIMB 10680 / K1): rnhB (A5N820)
- Clostridium novyi (strain NT): rnhB (A0Q0X7)
- Clostridium perfringens (strain 13 / Type A): rnhB (Q8XJQ0)
- Clostridium perfringens (strain ATCC 13124 / DSM 756 / JCM 1290 / NCIMB 6125 / NCTC 8237 / Type A): rnhB (Q0TPP7)
- Clostridium perfringens (strain SM101 / Type A): rnhB (Q0SSB4)
- Clostridium tetani (strain Massachusetts / E88): rnhB (Q895L8)
- Colwellia psychrerythraea (strain 34H / ATCC BAA-681) (Vibrio psychroerythus): rnhB (Q485F4)
- Commelina yellow mottle virus (CoYMV): P19199
- Corynebacterium diphtheriae (strain ATCC 700971 / NCTC 13129 / Biotype gravis): rnhB (Q6NGJ8)
- Corynebacterium efficiens (strain DSM 44549 / YS-314 / AJ 12310 / JCM 11189 / NBRC 100395): rnhB (Q8FP63)
- Corynebacterium glutamicum (strain ATCC 13032 / DSM 20300 / JCM 1318 / BCRC 11384 / CCUG 27702 / LMG 3730 / NBRC 12168 / NCIMB 10025 / NRRL B-2784 / 534): rnhB (Q8NNZ4)
- Corynebacterium glutamicum (strain R): rnhB (A4QF39)
- Corynebacterium jeikeium (strain K411): rnhB (Q4JV11)
- Coxiella burnetii (strain CbuG_Q212) (Coxiella burnetii (strain Q212)): rnhB (B6IZE4), rnhA (B6J1Y7)
- Coxiella burnetii (strain CbuK_Q154) (Coxiella burnetii (strain Q154)): rnhB (B6J7Z2), rnhA (B6J5V1)
- Coxiella burnetii (strain Dugway 5J108-111): rnhB (A9KGD3), rnhA (A9KGQ0)
- Coxiella burnetii (strain RSA 331 / Henzerling II): rnhB (A9N8L5), rnhA (A9NB52)
- Coxiella burnetii (strain RSA 493 / Nine Mile phase I): rnhB (Q83BZ8), rnhA (Q83EK3)
- Crithidia fasciculata: RNH1 (Q07762)
- Cronobacter sakazakii (strain ATCC BAA-894) (Enterobacter sakazakii): rnhB (A7MI15), rnhA (A7MI34)
- Cupriavidus metallidurans (strain ATCC 43123 / DSM 2839 / NBRC 102507 / CH34) (Ralstonia metallidurans): rnhB (Q1LNE4), rnhA (Q1LL89)
- Cupriavidus necator (strain ATCC 17699 / DSM 428 / KCTC 22496 / NCIMB 10442 / H16 / Stanier 337) (Ralstonia eutropha): rnhB (Q0KA30), rnhA (Q0K8W6)
- Cupriavidus pinatubonensis (strain JMP 134 / LMG 1197) (Cupriavidus necator (strain JMP 134)): rnhB (Q470F1), rnhA (Q46Z81)
- Cutibacterium acnes (strain DSM 16379 / KPA171202) (Propionibacterium acnes): rnhB (Q6A7T3)
- Cyanothece sp. (strain PCC 7425 / ATCC 29141): rnhA (B8HPS9)
- Cytophaga hutchinsonii (strain ATCC 33406 / DSM 1761 / CIP 103989 / NBRC 15051 / NCIMB 9469 / D465): rnhB (Q11R91)
- Dechloromonas aromatica (strain RCB): rnhB (Q47F78), rnhA (Q47FN9)
- Dehalococcoides mccartyi (strain ATCC BAA-2100 / JCM 16839 / KCTC 5957 / BAV1): rnhB (A5FR86)
- Dehalococcoides mccartyi (strain ATCC BAA-2266 / KCTC 15142 / 195) (Dehalococcoides ethenogenes (strain 195)): rnhB (Q3Z8D7)
- Dehalococcoides mccartyi (strain CBDB1): rnhB (Q3ZXD6)
- Delftia acidovorans (strain DSM 14801 / SPH-1): rnhB (A9BML8)
- Desulfitobacterium hafniense (strain DSM 10664 / DCB-2): rnhB (B8FRK8)
- Desulfitobacterium hafniense (strain Y51): rnhB (Q24UB4)
- Desulforamulus reducens (strain ATCC BAA-1160 / DSM 100696 / MI-1) (Desulfotomaculum reducens): rnhB (A4J661), rnhA (A4J7B3)
- Desulfotalea psychrophila (strain LSv54 / DSM 12343): rnhB (Q6AJE5)
- Dichelobacter nodosus (strain VCS1703A): rnhB (A5EV63), rnhA (A5EXP9)
- Dictyostelium discoideum (Social amoeba): rnaseh2A (Q54D13)
- Dinoroseobacter shibae (strain DSM 16493 / NCIMB 14021 / DFL 12): rnhB (A8LJU6), rnhA (A8LLC1)
- Drosophila melanogaster (Fruit fly): CG13690 (Q9VPP5)
- Duck hepatitis B virus (isolate Shanghai/DHBVQCA34) (DHBV): P (Q66403)
- Duck hepatitis B virus (isolate brown Shanghai duck S5) (DHBV): P (P17192)
- Duck hepatitis B virus (isolate white Shanghai duck S31) (DHBV): P (P17193)
- Duck hepatitis B virus (strain China) (DHBV): P (P30028)
- Duck hepatitis B virus (strain Germany/DHBV-3) (DHBV): P (P0C691)
- Duck hepatitis B virus (strain United States/DHBV-16) (DHBV): P (P03162)
- Ectopseudomonas mendocina (strain ymp) (Pseudomonas mendocina): rnhB (A4XWS7), rnhA (A4XU11)
- Edwardsiella ictaluri (strain 93-146): rnhB (C5B7S2), rnhA (C5BEV5)
- Ehrlichia canis (strain Jake): rnhB (Q3YST1), rnhA (Q3YR62)
- Ehrlichia chaffeensis (strain ATCC CRL-10679 / Arkansas): rnhB (Q2GFP8), rnhA (Q2GHJ9)
- Ehrlichia ruminantium (strain Gardel): rnhB (Q5FFD4), rnhA (Q5FG88)
- Ehrlichia ruminantium (strain Welgevonden): rnhB (Q5HC01)
- Ehrlichia sennetsu (strain ATCC VR-367 / Miyayama) (Neorickettsia sennetsu): rnhB (Q2GD69), rnhA (Q2GDA1)
- Elephantid herpesvirus 1 (isolate Asian elephant/Berlin/Kiba/1998) (EIHV-1) (Elephant endotheliotropic herpesvirus): Q9DKT8
- Endomicrobium trichonymphae: rnhB (B1GZ18)
- Enterobacter sp. (strain 638): rnhB (A4W6S8), rnhA (A4W6V4)
- Enterobacteria phage T4 (Bacteriophage T4): rnh (P13319)
- Enterococcus faecalis (strain ATCC 700802 / V583): rnhB (Q834J7), rnhC (Q835V5)
- Equine herpesvirus 1 (strain Ab4p) (EHV-1) (Equine abortion virus): 30 (P28858)
- Equine herpesvirus 1 (strain V592) (EHV-1) (Equine abortion virus): 30 (Q6S6P1)
- Erwinia tasmaniensis (strain DSM 17950 / CFBP 7177 / CIP 109463 / NCPPB 4357 / Et1/99): rnhB (B2VHY0), rnhA (B2VHJ5)
- Erythrobacter litoralis (strain HTCC2594): rnhB (Q2NCP5), rnhA (Q2ND39)
- Escherichia coli: ret (P21325)
- Escherichia coli (strain 55989 / EAEC): rnhB (B7LGP5), rnhA (B7LHC0)
- Escherichia coli (strain ATCC 8739 / DSM 1576 / NBRC 3972 / NCIMB 8545 / WDCM 00012 / Crooks): rnhB (B1IQF8), rnhA (B1IPU4)
- Escherichia coli (strain K12 / DH10B): rnhB (B1XD52), rnhA (B1XD78)
- Escherichia coli (strain K12 / MC4100 / BW2952): rnhB (C4ZRS5), rnhA (C4ZRV1)
- Escherichia coli (strain K12): rnhB (P10442), rnhA (P0A7Y4)
- Escherichia coli (strain SE11): rnhB (B6HZF7), rnhA (B6HZS7)
- Escherichia coli (strain SMS-3-5 / SECEC): rnhB (B1LGY5), rnhA (B1LHM3)
- Escherichia coli (strain UTI89 / UPEC): rnhB (Q1RG06)
- Escherichia coli O127:H6 (strain E2348/69 / EPEC): rnhB (B7UJ84), rnhA (B7UJB0)
- Escherichia coli O139:H28 (strain E24377A / ETEC): rnhB (A7ZHS3), rnhA (A7ZHV1)
- Escherichia coli O157:H7: rnhB (Q8X8X6), rnhA (P0A7Y6)
- Escherichia coli O157:H7 (strain EC4115 / EHEC): rnhB (B5Z0G2), rnhA (B5Z0I8)
- Escherichia coli O17:K52:H18 (strain UMN026 / ExPEC): rnhB (B7N850), rnhA (B7N876)
- Escherichia coli O1:K1 / APEC: rnhB (A1A7M7)
- Escherichia coli O45:K1 (strain S88 / ExPEC): rnhB (B7MBG4), rnhA (B7MBJ0)
- Escherichia coli O6:H1 (strain CFT073 / ATCC 700928 / UPEC): rnhB (Q8FL06), rnhA (P0A7Y5)
- Escherichia coli O6:K15:H31 (strain 536 / UPEC): rnhB (Q0TLF0), rnhA (Q0TLC3)
- Escherichia coli O7:K1 (strain IAI39 / ExPEC): rnhB (B7NIE5), rnhA (B7NKW4)
- Escherichia coli O8 (strain IAI1): rnhB (B7M1Y6), rnhA (B7M213)
- Escherichia coli O81 (strain ED1a): rnhB (B7MP43), rnhA (B7MQ23)
- Escherichia coli O9:H4 (strain HS): rnhB (A7ZWC9), rnhA (A7ZWF6)
- Escherichia fergusonii (strain ATCC 35469 / DSM 13698 / CCUG 18766 / IAM 14443 / JCM 21226 / LMG 7866 / NBRC 102419 / NCTC 12128 / CDC 0568-73): rnhB (B7LW62), rnhA (B7LW89)
- Exiguobacterium artemiae (strain DSM 17290 / CCUG 55495 / CIP 109462 / JCM 13490 / 255-15) (Exiguobacterium sibiricum): rnhC (B1YJY9)
- Feline endogenous virus ECE1: pol (P31792)
- Feline foamy virus (FFV) (Feline syncytial virus): pol (O93209)
- Feline leukemia virus: pol (P10273)
- Flavobacterium johnsoniae (strain ATCC 17061 / DSM 2064 / JCM 8514 / BCRC 14874 / CCUG 350202 / NBRC 14942 / NCIMB 11054 / UW101) (Cytophaga johnsonae): rnhB (A5FIL7)
- Flavobacterium psychrophilum (strain ATCC 49511 / DSM 21280 / CIP 103535 / JIP02/86): rnhB (A6GYW0)
- Francisella philomiragia subsp. philomiragia (strain ATCC 25017 / CCUG 19701 / FSC 153 / O#319-036): rnhB (B0TYD6), rnhA (B0TZ91)
- Francisella tularensis subsp. holarctica (strain FTNF002-00 / FTA): rnhB (A7NCM0), rnhA (A7NBM9)
- Francisella tularensis subsp. holarctica (strain LVS): rnhB (Q2A337), rnhA (Q2A3X6)
- Francisella tularensis subsp. holarctica (strain OSU18): rnhB (Q0BLL3), rnhA (Q0BMB7)
- Francisella tularensis subsp. mediasiatica (strain FSC147): rnhB (B2SGW7), rnhA (B2SFV9)
- Francisella tularensis subsp. novicida (strain ATCC 15482 / CCUG 33449 / U112): rnhB (A0Q7F9), rnhA (A0Q6W0)
- Francisella tularensis subsp. tularensis (strain FSC 198): rnhB (Q14GW0), rnhA (Q14IN1)
- Francisella tularensis subsp. tularensis (strain SCHU S4 / Schu 4): rnhB (Q5NFF8)
- Francisella tularensis subsp. tularensis (strain WY96-3418): rnhB (A4IX19), rnhA (A4IYE6)
- Frankia alni (strain DSM 45986 / CECT 9034 / ACN14a): rnhB (Q0RDP7), rnhA (Q0RJ31)
- Frankia casuarinae (strain DSM 45818 / CECT 9043 / HFP020203 / CcI3): rnhB (Q2J702)
- Friend murine leukemia virus (isolate 57) (FrMLV): pol (P26810)
- Friend murine leukemia virus (isolate FB29) (FrMLV): pol (P26809)
- Friend murine leukemia virus (isolate PVC-211) (FrMLV): pol (P26808)
- Fusobacterium nucleatum subsp. nucleatum (strain ATCC 25586 / DSM 15643 / BCRC 10681 / CIP 101130 / JCM 8532 / KCTC 2640 / LMG 13131 / VPI 4355): rnhB (Q8RDX3)
